Ortholog: Autographiviridae portal protein
KEGG ortholog K26943
Symbol: gp8

## Pathways
  Virion - Bacteriophages T4 and T7 (map03259)

## Functional classification
  KEGG Orthology (KO) > Brite Hierarchies > Viral protein families > Viral proteins
  Viral proteins > dsDNA viruses (phages) > Escherichia phage

## References
  Dunn JJ and Studier FW. Complete nucleotide sequence of bacteriophage T7 DNA and the locations of T7 genetic elements. J Mol Biol 166:477-535 (1983) PMID:6864790
  Agirrezabala X et al. Structure of the connector of bacteriophage T7 at 8A resolution: structural homologies of a basic component of a DNA translocating machinery. J Mol Biol 347:895-902 (2005) PMID:15784250
